CCNB1-CDC2 complex

Organism: Homo sapiens

Subunits
G2/mitotic-specific cyclin-B1 (CCNB1, UniProt P14635). Essential for the control of the cell cycle at the G2/M (mitosis) transition.
Cell division protein kinase 1 (CDK1, UniProt P06493), EC 2.7.11.22; 2.7.11.23. Plays a key role in the control of the eukaryotic cell cycle. It is required in higher cells for entry into S-phase and mitosis. p34 is a component of the kinase complex that phosphorylates the repetitive C-terminus of RNA polymerase II